AGC1 (SGD:S000006225)
Organism: Saccharomyces cerevisiae S288C
Type: Gene Ontology causal activity model

Annotated activities:
- AGC1 has L-aspartate transmembrane transporter activity [PMID 14622413]
- AGC1 has L-glutamate transmembrane transporter activity [PMID 14622413]
- AGC1 has antiporter activity [PMID 14622413]
- AGC1 acts in aspartate transmembrane transport [PMID 14622413]
- AGC1 acts in biosynthetic process [PMID 14622413]
- AGC1 acts in L-glutamate transmembrane transport [PMID 14622413]
- AGC1 has uniporter activity [PMID 14622413]
Other statements:
- AGC1 (located in mitochondrion) [PMID 14576278]
- AGC1 (located in vacuole-mitochondrion membrane contact site) [PMID 25026036]